Regulated entity: ROBO3
Type: protein
Organism: Homo sapiens
Identifier: Q96MS0
Protein name: Roundabout homolog 3

Curated causal relations that act on it:
SLIT2 (Slit homolog 2 protein) up-regulates the activity of ROBO3 by binding.
  Evidence (PMID 16226035; in vitro): This observation suggests that Slit2 may require the Robo2 and Robo3 receptors in this process . Slit2 causes the miRNA miR-182 to release cofilin1 mRNA, potentiating cofilin1 local translation and resulting in growth cone collapse. The use of morpholinos or RNAi to knockdown robo2 and robo3 in X. laevis RGCs, would be useful to further confirm that Robo2 and Robo3 are the receptors involved in Slit2-dependent cofilin1 translation.